# tRNA Lys
KEGG ortholog K14229
Symbol: tRNA-Lys

Pathways:
- Aminoacyl-tRNA biosynthesis (map00970)

Diseases:
- MELAS syndrome (H01347)
- Myoclonic Epilepsy and Ragged-Red Fiber Disease (H01356)

Functional classification:
- KEGG Orthology (KO) > Brite Hierarchies > RNA family > Non-coding RNAs
- Non-coding RNAs > Transfer RNA

Genes in model organisms:
- Homo sapiens (human): TRK-TTT3-4, TRK-CTT6-1, TRK-CTT1-2, TRK-TTT4-1, TRK-CTT4-1, TRK-TTT8-1, TRK-CTT1-1, TRK-CTT2-4, TRK-CTT3-1, TRK-TTT3-1, TRK-TTT1-1, TRK-CTT9-1, TRK-TTT6-1, TRK-CTT2-1, TRK-CTT5-1, TRK-TTT3-3, TRK-TTT5-1, TRK-CTT8-1, TRK-CTT2-5, TRK-TTT2-1, TRK-TTT7-1, TRK-TTT9-1, TRK-CTT2-2, TRK-TTT3-2, TRK-CTT7-1, MT-TK, TRK-TTT3-5, TRK-CTT2-3
- Mus musculus (house mouse): mt-Tk
- Drosophila melanogaster (fruit fly): trnK
- Caenorhabditis elegans (nematode): CELE_B0350.73, C09B9.80, C09B9.t1, C17D12.10, C25F6.23, C25F6.t4, C33G3.t2, C40C9.9, C56G7.4, E03E2.2, E03E2.t3, F18C5.t1, F23A7.t1, F39B1.4, F42H10.10, F43C9.5, F43C9.t1, F49C5.14, F49C5.t4, F53B6.11, F53B6.t1, F55F3.6, F55F3.8, F56F4.11, K01A11.6, K04C2.10, K04C2.t3, K07C10.5, K08E7.12, K11E4.10, K11E4.11, K11E4.7, K11E4.9, M01E5.8, M163.20, T23F1.9, T23F1.t1, W07G4.t1, CELE_Y105C5A.1276, Y70C5A.5, Y70C5A.t1, ZK994.10, ZK994.11, ZK994.t1, ZK994.t2
- Saccharomyces cerevisiae (budding yeast): YNCC0009C, YNCD0003W, YNCD0026W, YNCD0029C, YNCE0009C, YNCE0022C, YNCF0014C, YNCG0004W, YNCG0005W, YNCG0007C, YNCG0029C, YNCG0041W, YNCI0007C, YNCJ0018W, YNCK0007W, YNCK0021W, YNCL0047W, YNCM0025C, YNCO0016W, YNCP0010W, YNCP0017C, tK(UUU)Q
- Arabidopsis thaliana (thale cress): AT1G01890, AT1G02760, AT1G16100, AT1G20250, AT1G48080, AT2G45390, AT3G16552, AT3G30345, AT3G56085, AT3G60805, AT4G00085, AT4G12115, AT4G15775, AT4G22754, AT4G25435, AT5G02385, AT5G14035, trnK, trnK(TTT)
- Escherichia coli K-12 MG1655: lysT, lysW, lysY, lysZ, lysQ, lysV
- Bacillus subtilis subsp. subtilis 168: trnJ-Lys, trnY-Lys, trnS-Lys, trnB-Lys
- Rattus norvegicus (rat): Trnk
- Danio rerio (zebrafish): mt-tk
- Schizosaccharomyces pombe (fission yeast): SPOM_SPBTRNALYS.06, SPOM_SPCTRNALYS.10, SPOM_SPCTRNALYS.11, SPOM_SPCTRNALYS.12, SPOM_SPBTRNALYS.08, SPOM_SPBTRNALYS.07, SPOM_SPBTRNALYS.09, SPOM_SPATRNALYS.05, SPOM_SPATRNALYS.04, SPOM_SPATRNALYS.03, SPOM_SPATRNALYS.02, SPOM_SPATRNALYS.01, ScpofMt13
- Oryza sativa japonica (Japanese rice): trnK
- Mycobacterium tuberculosis H37Rv: lysT, lysU
- Pseudomonas aeruginosa PAO1: PA0976.1, PA4541.1
- Synechocystis sp. PCC 6803: trnK-UUU
